Reaction: RNase E degradation substrate mRNA (MNXM21617) = ssRNAs (MNXM733352)
Not balanced or not checked.
Compounds:
- RNase E degradation substrate mRNA (MNXM21617; metacycM:RNASE-E-DEGRADATION-SUBSTRATE-MRNA)
- ssRNAs (MNXM733352; seedM:cpd28540), C15H21O22P4*5, charge -4, SMILES [*]OP(=O)([O-])OC[C@H]1O[C@@H]([*])[C@H](O)[C@@H]1OP(=O)([O-])OC[C@H]1O[C@@H]([*])[C@H](O)[C@@H]1OP(=O)([O-])OC[C@H]1O[C@@H]([*])[C@H](O)[C@@H]1OP(=O)([O-])O[*]

The same reaction in each source database:
- ModelSEED: RNASE-E-DEGRADATION-SUBSTRATE-MRNA = ssRNAs

Names: Rne protein; 3.1.26.12-RXN.c; RNase E; endoribonuclease E; ribonuclease E; 3.1.26.12-RXN.p
EC numbers: 3.1.26.12 (ribonuclease E)
Source identifiers: ModelSEED rxn17828, ModelSEED rxn17829
MetaNetX MNXR174267
